Transcription factor: AP1 (Jun proto-oncogene, AP-1 transcription factor subunit) (part 2 of 2)
Species: Homo sapiens
Database: CollecTRI
Content: signed transcription factor to target gene interactions collected from curated and text-mined resources

Activated targets, continued:
- TPSD1: ExTRI, NTNU curated; PMID 11157480, 11741327, 16730810
- TSLP: ExTRI, NTNU curated; PMID 20656951, 21148792
- TXNIP: ExTRI, NTNU curated; PMID 18848838
- UGT2B15 (UDP glucuronosyltransferase family 2 member B15): DoRothEA-A, ExTRI, HTRI, TRRUST; PMID 19487245
- UPP1: ExTRI, NTNU curated; PMID 12874036, 16537893
- VCAM1: ExTRI, GEREDB, TRRUST; PMID 10884367, 12479867, 16271621, 19426800, 19654051, 9468519
- VCAN: ExTRI, NTNU curated; PMID 19269971
- VEGFA: DoRothEA-A, ExTRI, HTRI, NTNU curated, TFactS, TRRUST; PMID 10885623, 11204570, 11281649, 11353786, 11678207, 11731421, 12163680, 14602779, 15039660, 15277220, 16328781, 17341624 and 8 more
- VIM: DoRothEA-A, ExTRI, GEREDB, TFactS; PMID 14654785, 1487148, 16831196, 2922288, 7568884, 7986748
- WEE1: ExTRI, NTNU curated; PMID 11500387, 16000406
- WNK4: ExTRI, NTNU curated; PMID 20943203
- XYLT1: ExTRI, NTNU curated; PMID 19762916, 23223231

Repressed targets (37):
- PGR (progesterone receptor): DoRothEA-A, ExTRI, HTRI, NTNU curated, TRRUST; PMID 12446585, 14684847, 16293641
- CDKN1A (cyclin dependent kinase inhibitor 1A): ExTRI, GEREDB, NTNU curated, TRRUST; PMID 10506225, 10891399, 11514621, 12054510, 12087103, 12198703, 12705898, 14672732, 18094076, 21278055, 21417953, 21743958 and 1 more
- CYP17A1 (cytochrome P450 family 17 subfamily A member 1): ExTRI, GEREDB; PMID 17895316, 19850690
- NOS2 (nitric oxide synthase 2): ExTRI, GEREDB, TRRUST; PMID 10079054, 10848596, 11112784, 11741294, 12788789, 14565925, 14686613, 14962367, 16025135, 16188363, 16259964, 16274887 and 8 more
- THBS1 (thrombospondin 1): ExTRI, GEREDB, NTNU curated, TFactS; PMID 10340386, 14683523, 15365249, 16598380
- NR3C1 (nuclear receptor subfamily 3 group C member 1): ExTRI, GEREDB, NTNU curated, TFactS; PMID 11325517, 2118106, 2169352, 2169353, 8388998, 9657066
- APOM (apolipoprotein M): ExTRI, NTNU curated, TRRUST; PMID 21454713
- MUC2 (mucin 2, oligomeric mucus/gel-forming): ExTRI, GEREDB; PMID 16285957, 19228118, 20198339
- GH1 (growth hormone 1): ExTRI, NTNU curated; PMID 1584227, 18716208, 8226882
- INS (insulin): ExTRI, GEREDB; PMID 10373474, 12197835, 14578290, 15069077, 15291758, 20424231, 22099628, 22329800, 7862133, 8264634, 9270011, 9668047 and 1 more
- NPPA (natriuretic peptide A): ExTRI, GEREDB, NTNU curated, TRRUST; PMID 12729799, 1530876, 15961069, 16690042, 19538471, 7721415, 8417355, 8507443, 9295358, 9403552
- APOE (apolipoprotein E): ExTRI, GEREDB; PMID 15181251, 17456467, 17553793
- PPARG (peroxisome proliferator activated receptor gamma): ExTRI, NTNU curated; PMID 11124825, 24464219
- AR (androgen receptor): ExTRI, GEREDB, TRRUST; PMID 11504717, 11597920, 12917209, 15327830, 16732317, 19585490, 20148354, 8798722, 9591784
- CYP19A1 (cytochrome P450 family 19 subfamily A member 1): ExTRI, GEREDB, SIGNOR, TRRUST; PMID 12734209, 15688015, 16810058, 19022561
- RARA (retinoic acid receptor alpha): ExTRI, TRRUST; PMID 1682056, 7790400, 9377582
- MYOD1 (myogenic differentiation 1): ExTRI, GEREDB, NTNU curated; PMID 1310896, 19723510, 8120060, 8264634
- NFKB1 (nuclear factor kappa B subunit 1): ExTRI, TRRUST; PMID 1740105, 20188076
- KLK3 (kallikrein related peptidase 3): ExTRI, NTNU curated; PMID 9211894
- ABCB1 (ATP binding cassette subfamily B member 1): ExTRI, GEREDB, SIGNOR, TRRUST; PMID 10369069, 12907627, 15044620, 17283040, 18213731
- TLR4 (toll like receptor 4): ExTRI, GEREDB; PMID 16424218, 16675600, 17720800, 18336909, 19001741
- TP53 (tumor protein p53): DoRothEA-A, ExTRI, HTRI, NTNU curated, TRRUST; PMID 10348347, 11029759, 14672732, 15817159, 17321721, 19358752, 22276160, 22859294, 9254887
- TLR9 (toll like receptor 9): ExTRI, NTNU curated; PMID 15294971, 22853846
- DCN (decorin): ExTRI, NTNU curated, TRRUST; PMID 8798756, 9089489
- CDH2 (cadherin 2): ExTRI, NTNU curated; PMID 19578744
- DIO2 (iodothyronine deiodinase 2): ExTRI, GEREDB, TFactS; PMID 17446180, 9379490
- LBP (lipopolysaccharide binding protein): ExTRI, TRRUST; PMID 15114678, 9442384
- CDKN1B (cyclin dependent kinase inhibitor 1B): ExTRI, NTNU curated; PMID 19959471
- SFTPB (surfactant protein B): ExTRI, GEREDB; PMID 10409233, 11368910, 20418387, 21148742
- ALB (albumin): ExTRI, GEREDB; PMID 10352021, 1417179
- TERT (telomerase reverse transcriptase): ExTRI, GEREDB, NTNU curated, TRRUST; PMID 16135795, 18078517, 18369823, 20842112, 24872589
- NPPB (natriuretic peptide B): ExTRI, GEREDB; PMID 11799083, 16251994, 21354263
- PCK1 (phosphoenolpyruvate carboxykinase 1): ExTRI, NTNU curated; PMID 1325459, 19651778
- ELN (elastin): ExTRI, GEREDB, NTNU curated, TRRUST; PMID 10559225, 11557580, 11967999, 12135766, 1281483, 1637804, 19682489
- ENPP1 (ectonucleotide pyrophosphatase/phosphodiesterase 1): ExTRI, NTNU curated; PMID 21168404
- CPS1 (carbamoyl-phosphate synthase 1): ExTRI, NTNU curated; PMID 10562461, 12602512
- MBP (myelin basic protein): ExTRI, NTNU curated; PMID 11226757, 20720108

Targets with no sign in the literature, counted as activated by default (340):
- ABCB11: ExTRI; PMID 17135343
- ABCC3: ExTRI; PMID 23747343
- ABCC8: ExTRI; PMID 11112784, 9712833
- ABL1: ExTRI; PMID 11514578, 7678251
- ACE (angiotensin I converting enzyme): ExTRI; PMID 12433834, 15681805
- ACHE: ExTRI; PMID 2157183, 8489245
- ACTB: ExTRI; PMID 9032395
- ADAM10: ExTRI; PMID 23546882
- ADM: ExTRI; PMID 19616043
- ADRA1D (adrenoceptor alpha 1D): ExTRI; PMID 14519145
- AGTR1: ExTRI; PMID 11108142, 9207128
- AGTRAP: ExTRI; PMID 11108142
- AHSG: ExTRI; PMID 17889958
- AKR1B1: ExTRI; PMID 18315703
- AKR1B15: ExTRI; PMID 10775801
- AKT1: ExTRI; PMID 17164294, 18661553
- ALAS2 (5'-aminolevulinate synthase 2): ExTRI; PMID 12433930
- ALK: ExTRI; PMID 17110082
- AMY2A: ExTRI; PMID 8077660
- ANKRD2: ExTRI; PMID 20442316
- AP3B1: ExTRI; PMID 11959818, 23607685, 9468224
- APC: ExTRI; PMID 12093805
- APEX1: ExTRI; PMID 10441516, 14599768, 17938202
- APOB: ExTRI; PMID 10591684
- APP: DoRothEA-A, ExTRI, HTRI, TRRUST; PMID 12890557, 15743889, 23546882, 2508093, 8015372, 8541835
- APRT: ExTRI; PMID 2559873
- AQP1: ExTRI; PMID 9388475
- AQP5: ExTRI; PMID 20522648
- ASAH2: ExTRI; PMID 21530485
- ASIC3: ExTRI; PMID 14522957
- ATM: ExTRI; PMID 7565732
- AXIN1: ExTRI; PMID 1305903
- AXL: ExTRI; PMID 20977427
- B3GNT9: ExTRI; PMID 12853840
- BABAM2: ExTRI; PMID 8387200
- BACE1: ExTRI; PMID 14701757
- BAK1: ExTRI; PMID 17991745
- BAX: ExTRI; PMID 11208715
- BCL3 (BCL3 transcription coactivator): ExTRI; PMID 10779330
- BDNF: ExTRI; PMID 11677255
- BGLAP: ExTRI, GEREDB, NTNU curated; PMID 10804019, 15831452, 17308994, 1749528, 2124710, 8076631, 8281940, 8612540, 8828501, 9257196, 9610372
- BIRC3: ExTRI, NTNU curated; PMID 10751398
- BPIFA1: ExTRI; PMID 21899893
- BTG1 (BTG anti-proliferation factor 1): ExTRI; PMID 10366433, 16274887
- BTK: ExTRI; PMID 10908570, 11222507, 14573767, 16168555, 1655897, 1701825, 20506525, 7915738, 8473495, 8577772, 8660843, 8683110 and 2 more
- C1QTNF3: ExTRI, NTNU curated; PMID 22644487
- C3AR1: ExTRI; PMID 16253992
- CA2: ExTRI, TRRUST; PMID 11382925
- CABIN1: ExTRI; PMID 23939952
- CAMK4: ExTRI; PMID 9261377
- CAPN1: ExTRI; PMID 8267594
- CAPN6: ExTRI; PMID 21255642
- CAPNS1: ExTRI; PMID 18234454
- CASP8 (caspase 8): ExTRI, NTNU curated; PMID 17922191
- CAT: ExTRI; PMID 12538496, 17935786
- CCL11: ExTRI; PMID 9299399
- CCL23: ExTRI; PMID 17368823
- CCL4: CytReg, ExTRI, TFactS; PMID 18789903, 19299558, 20952681
- CCN2: ExTRI, GEREDB, NTNU curated, TRRUST; PMID 20222112, 20711235, 20877562, 21996678, 24486572
- CCR5: ExTRI, NTNU curated; PMID 15743889
- CCR7: ExTRI; PMID 22158872
- CCT2: ExTRI; PMID 18423385
- CD164: ExTRI; PMID 21999799
- CD244: ExTRI; PMID 11342640, 15777706, 17300754
- CD28: ExTRI; PMID 11441089, 8910314
- CD320: ExTRI, NTNU curated; PMID 20627121
- CD38: ExTRI; PMID 18341691, 18384744
- CD3E: ExTRI; PMID 10575005, 16670309
- CD40: ExTRI; PMID 11886848
- CD80: ExTRI; PMID 11359799, 12649745
- CD8A: ExTRI; PMID 22992524
- CD9: ExTRI, NTNU curated; PMID 16000878, 19381435
- CDH1 (cadherin 1): ExTRI, NTNU curated; PMID 23929433
- CDH13: ExTRI; PMID 8599228
- CDH17 (cadherin 17): ExTRI; PMID 19578744
- CFH: ExTRI; PMID 24173318
- CIITA: ExTRI; PMID 17304627, 17475859
- CISH: ExTRI; PMID 16443828
- CNR1: ExTRI; PMID 18287809
- COPS5: ExTRI; PMID 10766246
- CPB2: ExTRI; PMID 23572161
- CRH: ExTRI; PMID 10517666, 17895291, 7894465
- CRHR1: ExTRI; PMID 17400813
- CRP: ExTRI, GEREDB, TRRUST; PMID 18292576
- CRYAA: ExTRI; PMID 10391946
- CSF1: CytReg, ExTRI, TRRUST; PMID 20925194, 24994901, 7642615, 8981362
- CSHL1: ExTRI; PMID 14645224
- CTLA4: ExTRI; PMID 10092086
- CTSB: ExTRI; PMID 8219227
- CXCL1: ExTRI, NTNU curated; PMID 11115149
- CXCL12: CytReg, ExTRI; PMID 17550983, 21312239, 21465475, 21567400, 23042611
- CXCL14: ExTRI; PMID 10644332, 12600818, 16364464
- CXCR4: ExTRI, NTNU curated; PMID 17130833
- CYGB: ExTRI; PMID 19203999
- CYP1A1: ExTRI; PMID 18078826
- CYP2B6: ExTRI; PMID 22484313
- CYP2J2: DoRothEA-A, ExTRI, GEREDB, HTRI, TRRUST; PMID 12737630, 16008525, 20194533
- DAB1: ExTRI; PMID 10432382
- DACH1: ExTRI; PMID 17182846, 18467491
- DCSTAMP: ExTRI; PMID 17402846
- DDX53: ExTRI; PMID 15754128
- DIDO1: ExTRI; PMID 7651432
- DLD: ExTRI; PMID 10336436
- DLST: ExTRI; PMID 9537651
- DMP1: ExTRI, GEREDB, NTNU curated; PMID 12489182, 15308641
- DNASE1: ExTRI; PMID 7798263
- DYNC1H1: ExTRI; PMID 9032395
- EDN3: ExTRI; PMID 12388107
- EDNRA: ExTRI; PMID 10497222
- EGF: ExTRI; PMID 12954631, 19020743, 22329800, 7629150, 8294454, 9397987, 9817764
- EIF4E: ExTRI; PMID 11311550
- ELP1: ExTRI; PMID 21623976
- ENPP2: ExTRI, NTNU curated; PMID 22975311
- EPHB2: ExTRI; PMID 11204428
- ERBB4: ExTRI; PMID 16912174
- ERVW-1: ExTRI; PMID 11342636
- ESR1: ExTRI; PMID 10037172, 11566442, 12682913, 15514030, 16679312, 17369819, 1822395, 19920132, 9520467, 9658402
- ESR2: ExTRI; PMID 11566442, 19584281, 22099628
- FADD: ExTRI; PMID 15376191
- FAS: ExTRI, NTNU curated, TRRUST; PMID 10575005, 10903433, 11733515, 12963547, 15160330, 16646028, 19670268, 22888145, 9881666
- FGFR1: ExTRI; PMID 1305903
- FLG: ExTRI; PMID 10809764, 23063684, 8798649
- FLT1: ExTRI; PMID 12921977
- FOSB: ExTRI, GEREDB, NTNU curated; PMID 1741260, 1922060, 21820506, 7862446
- GADD45B: ExTRI; PMID 14512549
- GAP43: ExTRI; PMID 9651209
- GC: ExTRI; PMID 11908639
- GCLC: DoRothEA-A, ExTRI, GEREDB, HTRI, NTNU curated, TRRUST; PMID 10218647, 10350652, 10399958, 10751553, 11007940, 11233143, 11439094, 11912197, 12093805, 12520165, 15854410, 15988009 and 8 more
- GHRHR: ExTRI; PMID 10352021
- GIP: ExTRI; PMID 2739653
- GLRX: ExTRI; PMID 12036993
- GNLY: ExTRI, NTNU curated; PMID 11722647, 12460196, 15606802
- GPER1: ExTRI; PMID 22430216
- GPRC5A: ExTRI, NTNU curated; PMID 14706456
- GRB2: ExTRI; PMID 10906142
- GRIN1: ExTRI, NTNU curated; PMID 9712664
- GRIN2B: ExTRI; PMID 16313514
- GSK3B: ExTRI; PMID 11114721, 21900749
- GSS: ExTRI; PMID 12093805
- GSTK1: ExTRI; PMID 9107087
- GSTP1: ExTRI, NTNU curated, TRRUST; PMID 11606500, 22676582, 8206948, 8702826, 9107087
- HAMP: ExTRI; PMID 23580428
- HAVCR2 (hepatitis A virus cellular receptor 2): ExTRI; PMID 22445722
- HBA2: ExTRI; PMID 12920035
- HBB: ExTRI; PMID 10352021, 9087432
- HBE1: ExTRI; PMID 8423810
- HCRT: ExTRI; PMID 18309110, 18661553
- HERPUD1: ExTRI; PMID 11071861
- HLA-DQB1: ExTRI; PMID 17475859
- HLA-DRB1: ExTRI; PMID 12082627
- HMBS: ExTRI, NTNU curated; PMID 2771941
- HMGB1: ExTRI; PMID 21617575
- HNRNPC: ExTRI; PMID 24348910
- HP: ExTRI; PMID 7651432, 9537651
- HPCAL1: ExTRI; PMID 8016110
- HRAS: ExTRI; PMID 7843251
- hsa-miR-144-3p: ExTRI; PMID 23546882
- hsa-miR-155-5p: ExTRI; PMID 18367535
- HTT: ExTRI; PMID 22399227
- IBSP: ExTRI, GEREDB, NTNU curated, TFactS, TRRUST; PMID 18088579, 22492284, 23485603, 8837013, 9084640
- ICOS: ExTRI; PMID 22585681
- IFNA1: ExTRI; PMID 15331713, 8063804
- IFNAR1: ExTRI; PMID 22083261
- IFNE: ExTRI, NTNU curated; PMID 24348910
- IGFBP2: ExTRI; PMID 9032395
- IGHE: ExTRI; PMID 11912010
- IGHMBP2: ExTRI; PMID 9249007
- IL13: CytReg, ExTRI, GEREDB, Pavlidis2021; PMID 12956740, 15494506, 21989417, 25861992
- IL17A: CytReg, ExTRI; PMID 21600798, 22983707, 23125217
- IL18R1: ExTRI; PMID 16216008
- IL20: ExTRI; PMID 23271730
- IL21R: ExTRI, NTNU curated; PMID 19617351
- IL33R: ExTRI; PMID 9278145
- IL6ST: ExTRI; PMID 16216008
- ILK: ExTRI; PMID 11114721, 16978906, 21898398
- INE1: ExTRI; PMID 19112102, 2559873
- INSR: ExTRI; PMID 22099628
- INTU: ExTRI; PMID 11741970
- IRAK1: ExTRI; PMID 22514649
- IRS2: ExTRI; PMID 16707456
- ITPR1: ExTRI; PMID 22686291
- KBTBD7: ExTRI; PMID 20132730
- KIFBP: ExTRI; PMID 17460244
- KLF16: ExTRI, NTNU curated; PMID 18472212
- KNG1: ExTRI; PMID 11741294, 20411591
- KRT15: ExTRI; PMID 15060141, 22761689
- KRT18: ExTRI; PMID 10352021, 7526151
- KRT5: ExTRI; PMID 9424084
- LARGE1: ExTRI; PMID 1320796, 8635688
- LDOC1 (LDOC1 regulator of NFKB signaling): ExTRI; PMID 12712434
- LGMN: ExTRI; PMID 9249007
- LIMD1: ExTRI; PMID 17092936
- LMNA: ExTRI; PMID 11432740
- LORICRIN: ExTRI, GEREDB, TRRUST; PMID 12200429, 12815050, 20184865, 23341029, 9424084
- LOX: ExTRI; PMID 19583806
- LOXL4: DoRothEA-A, ExTRI, HTRI, NTNU curated; PMID 18586005
- LPL: ExTRI, NTNU curated; PMID 11916942, 12882931
- LTBP3: ExTRI; PMID 16223572
- LY6K: ExTRI; PMID 22988241
- MACC1: ExTRI; PMID 23800415
- MAP2K1 (mitogen-activated protein kinase kinase 1): ExTRI; PMID 10211966, 12600818, 9136992
- MAP2K5 (mitogen-activated protein kinase kinase 5): ExTRI; PMID 12618764
- MAP2K6: ExTRI, NTNU curated; PMID 16176868
- MAP3K8: ExTRI; PMID 19808956, 19939924
- MAPK13: ExTRI; PMID 23878395
- MAPK3: ExTRI; PMID 10385697
- MAPK9: ExTRI; PMID 9384583
- MAPRE2: ExTRI; PMID 2548844
- MC2R: ExTRI; PMID 11248700
- MCAT: ExTRI; PMID 17277740, 18661553, 20979157, 24341438
- MELTF: ExTRI, TRRUST; PMID 8836133
- MIR21: ExTRI; PMID 18384814, 19308091, 20815812, 23055556
- MYD88: ExTRI; PMID 17531223
- MYL9: ExTRI, NTNU curated; PMID 20551518
- NCF2: ExTRI; PMID 15513967
- NCK2: ExTRI; PMID 11514578
- NELFE: ExTRI; PMID 9015187
- NFIC: ExTRI; PMID 18775869
- NKX2-1 (NK2 homeobox 1): ExTRI; PMID 20418387
- NLRP2: ExTRI; PMID 16522740
- NLRP3: ExTRI; PMID 9494073
- NOTO: ExTRI; PMID 10329845
- NOX4: ExTRI; PMID 24560583
- NOXO1: ExTRI, NTNU curated; PMID 18929641
- NPM1: ExTRI; PMID 12374805
- OAT: ExTRI; PMID 7523372
- OGA: ExTRI; PMID 17905638
- OLR1: ExTRI, NTNU curated; PMID 19330905, 22597534
- PC: ExTRI; PMID 11575438
- PDGFRB: ExTRI; PMID 23064464
- PDLIM7: ExTRI; PMID 15126743, 15844359, 15949416, 19860880
- PDPN: ExTRI, NTNU curated; PMID 18757399, 22394497
- PEA15: ExTRI; PMID 23105093
- PELP1: ExTRI; PMID 15456770
- PHEX: ExTRI, NTNU curated; PMID 20817730
- PI3: ExTRI; PMID 19962414, 9115394, 9360994, 9377579
- PIK3C3: ExTRI; PMID 15890643
- PIK3R1: ExTRI; PMID 18495116, 18661553, 20511342, 21940623
- PITX1: ExTRI; PMID 15226417
- PLIN2: ExTRI; PMID 16272134, 18854426, 19383873
- PON2 (paraoxonase 2): ExTRI; PMID 15544923
- POSTN: ExTRI; PMID 8065334
- POU1F1: ExTRI, NTNU curated; PMID 8943298
- POU2F1: ExTRI; PMID 8577772
- PPP1CC: ExTRI; PMID 1851743
- PRB1: ExTRI; PMID 2555554
- PRDM1: ExTRI, GEREDB, NTNU curated; PMID 12165517, 15944271, 19237549, 22438909
- PRF1: ExTRI; PMID 12700414
- PRKACA: ExTRI; PMID 1310554, 21940623
- PRKCA: ExTRI; PMID 10736427, 12794082
- PRKCE: ExTRI; PMID 15649404, 17202284
- PRKCG: ExTRI; PMID 10497222, 10630630, 11557304, 15797241, 7942278, 8523529, 9256279
- PRKCQ: ExTRI; PMID 10716728, 11973130
- PRKDC: ExTRI, NTNU curated; PMID 24136149
- PRM3: ExTRI; PMID 7731990
- PSMA5: ExTRI; PMID 8523529
- PTH (parathyroid hormone): ExTRI; PMID 9989817
- PTK2B: ExTRI; PMID 20511342
- PVR: ExTRI; PMID 15688018
- QRFP: ExTRI; PMID 8453059
- RAB11A: ExTRI; PMID 15972968, 17388783
- RAB18: ExTRI; PMID 23471881
- RAB27A: ExTRI; PMID 14645224
- RABEP2: ExTRI; PMID 7761434
- RAC2: ExTRI, NTNU curated; PMID 19376210
- RAE1 (ribonucleic acid export 1): ExTRI; PMID 9379490
- RBFOX2: ExTRI; PMID 19939924, 9839693
- RBPJ: ExTRI; PMID 14645224
- RETN: ExTRI; PMID 19473519
- RGN: ExTRI; PMID 11006072, 9405289
- RGS4: ExTRI, NTNU curated; PMID 21367864, 22545125
- RHO: ExTRI; PMID 9710582
- RHOA: ExTRI; PMID 12105855, 20511342
- RIPK1 (receptor interacting serine/threonine kinase 1): ExTRI; PMID 18635966
- ROS1: ExTRI; PMID 17890327
- RYK: ExTRI; PMID 8314777
- SAG (S-antigen visual arrestin): ExTRI; PMID 17440073
- SCD: ExTRI; PMID 20109524, 9016802
- SCN1A: ExTRI; PMID 14521994
- SERPINB3: ExTRI, NTNU curated; PMID 2365694
- SERPINB7: ExTRI; PMID 14586725
- SGPL1: ExTRI; PMID 9249061
- SHARPIN: ExTRI; PMID 21709223
- SLA (Src like adaptor): ExTRI; PMID 10662792
- SLC1A3: ExTRI, NTNU curated; PMID 17151912, 18371048
- SLC22A2: ExTRI; PMID 8577772
- SLC25A6: ExTRI; PMID 11104700
- SLC2A2: ExTRI, NTNU curated; PMID 12526103, 7487103
- SLC2A3: ExTRI; PMID 23321477
- SLC47A1: ExTRI; PMID 19745787
- SLC7A11: ExTRI, NTNU curated; PMID 11213471
- SMAD3: ExTRI; PMID 15579469
- SMARCA1: ExTRI; PMID 17905638, 9032395
- SMARCA4: ExTRI; PMID 18239461
- SNAP25: ExTRI, NTNU curated; PMID 18194215
- SOD1 (superoxide dismutase 1): ExTRI, NTNU curated; PMID 18586551
- SP4: ExTRI; PMID 10501656
- SPHK1: ExTRI, GEREDB, NTNU curated; PMID 19074142, 24342046
- SPI1: ExTRI, GEREDB, TRRUST; PMID 17283046, 9178763, 9988737
- SPMAP2: ExTRI; PMID 11514621
- SQSTM1: ExTRI; PMID 9762895
- SRXN1: ExTRI; PMID 20826812
- SST: ExTRI, NTNU curated; PMID 1974651, 7631795
- STIM1: ExTRI; PMID 16679312
- STXBP1: ExTRI; PMID 11781392
- TAF7: ExTRI; PMID 12676957
- TBK1 (TANK binding kinase 1): ExTRI; PMID 21612158
- TBP: ExTRI; PMID 23454483
- TBX3: ExTRI; PMID 20942798
- TCEA1: ExTRI; PMID 10713177
- TCF21: ExTRI; PMID 23874238
- TFF3: ExTRI, NTNU curated; PMID 10095097
- TGFA: ExTRI; PMID 21496113
- TIMP3: ExTRI, NTNU curated; PMID 9182717
- TKT: ExTRI; PMID 2157183, 2176152, 8489245, 9778032, 9839804
- TLR10: ExTRI, NTNU curated; PMID 21152300
- TM9SF2: ExTRI; PMID 10713703
- TNFRSF11A: ExTRI; PMID 17164294
- TNFRSF9: ExTRI, NTNU curated; PMID 12706838
- TP53BP1: ExTRI; PMID 11007452, 8524315, 8910340
- TRADD: ExTRI; PMID 11000250
- TRAF3IP2: ExTRI; PMID 12759449
- TRAF6: ExTRI; PMID 17092936
- TREX1: ExTRI, NTNU curated; PMID 20511593
- TRH: ExTRI; PMID 18427988
- TSPO: ExTRI; PMID 20469933
- TSPOAP1: ExTRI; PMID 16670309, 24440534
- TTF1 (transcription termination factor 1): ExTRI; PMID 20418387
- TTR: ExTRI, NTNU curated; PMID 7862129
- UCHL1: ExTRI; PMID 21210816
- UCK2: ExTRI; PMID 12447993
- UGT1A7: ExTRI; PMID 9379490
- USF1: ExTRI; PMID 17905638
- WNK1: ExTRI; PMID 11459171
- WNT2: ExTRI; PMID 23074223
- XIAP: ExTRI; PMID 17332680
- XPR1: ExTRI; PMID 8940178
- YBEY: ExTRI; PMID 12442889
- YY1: ExTRI; PMID 19721712
- ZIC3 (Zic family zinc finger 3): ExTRI; PMID 15557819
